C1a-C1b:*-N1c:C4a-C1b; C4a-C1b:*-*:C1a+O4a-C1b+O1a
KEGG reaction class RC01348 (atom-type changes at the reaction centre, the different atoms and the matched atoms)

Substrate-product pairs
* Acetaldehyde / Triethanolamine

Reactions
* Triethanolamine <=> Diethanolamine + Acetaldehyde (R05382)

Pathways
* Glycerophospholipid metabolism (rn00564)
